(R)-mandelonitrile lyase
Rhea reaction RHEA:18313

Enzyme classification: EC 4.1.2.10, (R)-mandelonitrile lyase
Equation: (R)-mandelonitrile = benzaldehyde + hydrogen cyanide
Left side:
- (R)-mandelonitrile: CHEBI:18450; formula C8H7NO, charge 0; SMILES N#C[C@H](O)c1ccccc1
Right side:
- benzaldehyde: CHEBI:17169; formula C7H6O, charge 0; SMILES O=Cc1ccccc1
- hydrogen cyanide: CHEBI:18407; formula CHN, charge 0; SMILES C#N
Reaction SMILES (left to right): N#C[C@H](O)C1=CC=CC=C1>>[H]C(=O)C1=CC=CC=C1.C#N
Status: approved, chemically balanced.
Gene Ontology function: GO:0046593 mandelonitrile lyase activity
Cross-references: MetaCyc MANDELONITRILE-LYASE-RXN; KEGG R01767

Enzymes curated in Swiss-Prot (9 proteins, 4 organisms):
- Arabidopsis thaliana (Mouse-ear cress): HNL, Alpha-hydroxynitrile lyase (Q9LFT6; experimental; PMID:17907254); At1g73050, (R)-mandelonitrile lyase-like (Q9SSM2)
- Granulicella tundricola (strain ATCC BAA-1859 / DSM 23138 / MP5ACTX9): AciX9_0562, (R)-mandelonitrile lyase (E8WYN5; experimental; PMID:23981508)
- Prunus dulcis (Almond) (Amygdalus dulcis): MDL1, (R)-mandelonitrile lyase 1 (O24243); MDL2, (R)-mandelonitrile lyase 2 (Q945K2; experimental; PMID:19256550, PMID:6246955)
- Prunus serotina (Black cherry): MDL2, (R)-mandelonitrile lyase 2 (O50048); MDL4, (R)-mandelonitrile lyase 4 (O82784); MDL1, (R)-mandelonitrile lyase 1 (P52706); MDL3, (R)-mandelonitrile lyase 3 (P52707)

Literature: PMID:18540101, PMID:6246955, PMID:17907254, PMID:19256550, PMID:19433222, PMID:6803611
